Acetylcysteine (part 3 of 23)
Homo sapiens, Comparative Toxicogenomics Database, MeSH D000111

- Acetylcysteine inhibits the reaction [Poly I-C promotes the reaction [Arsenic Trioxide results in increased activity of CASP3 protein]] (PMID 21418039)
- Acetylcysteine inhibits the reaction [Polystyrenes analog results in increased expression of CASP3 protein] (PMID 37084995)
- Acetylcysteine inhibits the reaction [Potassium Dichromate results in increased cleavage of CASP3 protein] (PMID 37146930)
- Acetylcysteine inhibits the reaction [Prodigiosin results in increased activity of CASP3 protein] (PMID 31077745)
- Acetylcysteine inhibits the reaction [Propofol results in increased cleavage of CASP3 protein] (PMID 28804952)
- Acetylcysteine inhibits the reaction [pterostilbene results in increased activity of CASP3 protein] (PMID 25341683)
- Acetylcysteine inhibits the reaction [Reactive Oxygen Species results in increased activity of CASP3 protein] (PMID 22710416)
- Acetylcysteine inhibits the reaction [Resveratrol promotes the reaction [Arsenic Trioxide results in increased expression of CASP3 protein]] (PMID 26772155)
- Acetylcysteine inhibits the reaction [Resveratrol results in increased activity of CASP3 protein] (PMID 26549478)
- Acetylcysteine inhibits the reaction [Resveratrol results in increased expression of CASP3 protein] (PMID 26772155)
- Acetylcysteine inhibits the reaction [[S100A11 mutant form results in increased susceptibility to Cisplatin] which results in increased cleavage of CASP3 protein] (PMID 25940438)
- Acetylcysteine inhibits the reaction [salvin results in increased cleavage of CASP3 protein] (PMID 28918123)
- Acetylcysteine inhibits the reaction [[sodium arsenite co-treated with Vitamin K 3] results in increased activity of CASP3 protein] (PMID 19082730)
- Acetylcysteine inhibits the reaction [sodium arsenite results in increased cleavage of CASP3 protein] (PMID 19536524, 32506763, 34861471)
- Acetylcysteine inhibits the reaction [Soot analog results in increased expression of CASP3 protein] (PMID 30240709)
- Acetylcysteine inhibits the reaction [[sulforaphane co-treated with Arsenic Trioxide] results in increased cleavage of CASP3 protein] (PMID 22922937)
- Acetylcysteine inhibits the reaction [sulforaphane promotes the reaction [Arsenic Trioxide results in increased cleavage of CASP3 protein]] (PMID 22922937)
- Acetylcysteine inhibits the reaction [[Sulindac co-treated with Arsenic Trioxide] results in increased activity of CASP3 protein] (PMID 18281123)
- Acetylcysteine inhibits the reaction [surfactin peptide results in increased expression of CASP3 protein modified form] (PMID 34850538)
- Acetylcysteine inhibits the reaction [[[Thimerosal results in increased abundance of Reactive Oxygen Species] which results in increased activity of CASP3 protein] which results in increased cleavage of PTK2 protein] (PMID 17888894)
- Acetylcysteine inhibits the reaction [thymoquinone results in increased cleavage of CASP3 protein] (PMID 34627931)
- Acetylcysteine inhibits the reaction [thymoquinone results in increased expression of CASP3 protein modified form] (PMID 31433961)
- Acetylcysteine inhibits the reaction [titanium dioxide results in increased cleavage of CASP3 protein] (PMID 20362650)
- Acetylcysteine inhibits the reaction [[TNFSF10 protein co-treated with gingerol] results in increased cleavage of CASP3 protein] (PMID 25034532)
- Acetylcysteine inhibits the reaction [TNFSF10 protein results in increased activity of CASP3 protein] (PMID 23711929)
- Acetylcysteine inhibits the reaction [Tobacco Smoke Pollution analog results in increased cleavage of CASP3 protein] (PMID 25568320)
- Acetylcysteine inhibits the reaction [tomentosin results in decreased expression of CASP3 protein] (PMID 30917517)
- Acetylcysteine inhibits the reaction [tris(1,3-dichloro-2-propyl)phosphate results in increased cleavage of CASP3 protein] (PMID 28025121)
- Acetylcysteine inhibits the reaction [[Vitamin K 2 co-treated with Arsenic Trioxide] results in increased expression of CASP3] (PMID 24273890)
- Acetylcysteine promotes the reaction [brazilin results in increased activity of CASP3 protein] (PMID 28063998)
- Acetylcysteine promotes the reaction [dihydromyricetin results in increased cleavage of CASP3 protein] (PMID 27539140)
- Acetylcysteine promotes the reaction [sinularin results in increased cleavage of CASP3 protein] (PMID 28548367)
- Acetylcysteine results in decreased susceptibility to [1-(3',4',5'-trimethoxyphenyl)-3-(3'',4''-dimethoxy-2'-hydroxyphenyl)propane results in increased cleavage of CASP3 protein] (PMID 20674558)
- [Glucose deficiency co-treated with Acetylcysteine] results in increased activity of CASP3 protein (PMID 17309078)
- Oxygen deficiency affects the reaction [Acetylcysteine results in increased activity of CASP3 protein] (PMID 17468103)
- Acetylcysteine inhibits the reaction [pterostilbene results in increased activity of CASP4 protein] (PMID 25341683)
- Acetylcysteine inhibits the reaction [[sulforaphane co-treated with Arsenic Trioxide] results in increased cleavage of CASP4 protein] (PMID 22922937)
- Acetylcysteine inhibits the reaction [Potassium Dichromate results in increased cleavage of CASP6 protein] (PMID 37146930)
- Acetylcysteine inhibits the reaction [surfactin peptide results in increased cleavage of and results in increased activity of CASP6 protein] (PMID 19954742)
- Acetylcysteine inhibits the reaction [2,3,4,5-Tetrahydro-7,8-dihydroxy-1-phenyl-1H-3-benzazepine results in increased activity of and results in increased cleavage of CASP7 protein] (PMID 17136323)
- Acetylcysteine inhibits the reaction [2-hydroxy-3',5,5'-trimethoxychalcone results in increased cleavage of CASP7 protein] (PMID 30408460)
- Acetylcysteine inhibits the reaction [Arsenic Trioxide results in increased activity of CASP7 protein] (PMID 19771260)
- Acetylcysteine inhibits the reaction [arsenite results in increased activity of CASP7 protein] (PMID 22260869)
- Acetylcysteine inhibits the reaction [[cholix toxin, Vibrio cholerae co-treated with TNF protein] results in increased activity of CASP7 protein] (PMID 28087840)
- Acetylcysteine inhibits the reaction [cucurbitacin E results in increased cleavage of CASP7 protein] (PMID 27106530)
- Acetylcysteine inhibits the reaction [Dopamine results in increased activity of and results in increased cleavage of CASP7 protein] (PMID 17136323)
- Acetylcysteine inhibits the reaction [ellipticine results in increased cleavage of and results in increased activity of CASP7 protein] (PMID 21843585)
- Acetylcysteine inhibits the reaction [fucoxanthin results in increased cleavage of CASP7 protein] (PMID 20594983)
- Acetylcysteine inhibits the reaction [geldanamycin results in increased activity of CASP7 protein] (PMID 24998639)
- Acetylcysteine inhibits the reaction [Hydrogen Peroxide results in increased cleavage of CASP7 protein] (PMID 31313457)
- Acetylcysteine inhibits the reaction [isoalantolactone results in increased expression of CASP7 protein modified form] (PMID 29800641)
- Acetylcysteine inhibits the reaction [Isoproterenol results in increased activity of and results in increased cleavage of CASP7 protein] (PMID 17136323)
- Acetylcysteine inhibits the reaction [methylselenic acid results in increased cleavage of CASP7 protein] (PMID 28161410)
- Acetylcysteine inhibits the reaction [Norepinephrine results in increased activity of and results in increased cleavage of CASP7 protein] (PMID 17136323)
- Acetylcysteine inhibits the reaction [Potassium Dichromate results in increased cleavage of CASP7 protein] (PMID 37146930)
- Acetylcysteine inhibits the reaction [thymoquinone results in increased cleavage of CASP7 protein] (PMID 34627931)
- Acetylcysteine inhibits the reaction [thymoquinone results in increased expression of CASP7 protein modified form] (PMID 31433961)
- Acetylcysteine inhibits the reaction [tomentosin results in decreased expression of CASP7 protein] (PMID 30917517)
- Acetylcysteine promotes the reaction [dihydromyricetin results in increased cleavage of CASP7 protein] (PMID 27539140)
- [Acetylcysteine co-treated with cannabidivarin] results in increased activity of CASP8 protein (PMID 38748041)
- Acetylcysteine inhibits the reaction [Antimycin A results in increased cleavage of CASP8 protein] (PMID 32662599)
- Acetylcysteine inhibits the reaction [Biological Products results in increased cleavage of CASP8 protein] (PMID 28219700)
- Acetylcysteine inhibits the reaction [bisphenol A promotes the reaction [Selenium deficiency results in decreased expression of CASP8 mRNA]] (PMID 37422542)
- Acetylcysteine inhibits the reaction [bisphenol A promotes the reaction [Selenium deficiency results in decreased expression of CASP8 protein]] (PMID 37422542)
- Acetylcysteine inhibits the reaction [cadmium acetate results in increased activity of CASP8 protein] (PMID 16169029)
- Acetylcysteine inhibits the reaction [[cholix toxin, Vibrio cholerae co-treated with TNF protein] results in increased activity of CASP8 protein] (PMID 28087840)
- Acetylcysteine inhibits the reaction [[Cisplatin co-treated with FASLG protein] results in increased activity of CASP8 protein] (PMID 17574045)
- Acetylcysteine inhibits the reaction [cordycepin results in increased activity of CASP8 protein] (PMID 21310227)
- Acetylcysteine inhibits the reaction [diallyl trisulfide results in increased cleavage of CASP8 protein] (PMID 22578287)
- Acetylcysteine inhibits the reaction [Diclofenac results in increased activity of CASP8 protein] (PMID 27313093)
- Acetylcysteine inhibits the reaction [formononetin results in increased expression of CASP8 mRNA] (PMID 23867903)
- Acetylcysteine inhibits the reaction [[Heterocyclic Compounds binds to Thiazoles] which results in increased activity of CASP8 protein] (PMID 19014919)
- Acetylcysteine inhibits the reaction [salvin results in increased cleavage of CASP8 protein] (PMID 28918123)
- Acetylcysteine inhibits the reaction [sinularin results in increased cleavage of CASP8 protein] (PMID 28548367)
- Acetylcysteine inhibits the reaction [sodium arsenite results in increased cleavage of CASP8 protein] (PMID 32506763)
- Acetylcysteine inhibits the reaction [[TNF protein co-treated with Diclofenac] results in increased activity of CASP8 protein] (PMID 27313093)
- Acetylcysteine inhibits the reaction [[TNFSF10 protein co-treated with gingerol] results in increased cleavage of CASP8 protein] (PMID 25034532)
- Acetylcysteine inhibits the reaction [TNFSF10 protein results in increased activity of CASP8 protein] (PMID 23711929)
- Acetylcysteine inhibits the reaction [tomentosin results in decreased expression of CASP8 protein] (PMID 30917517)
- Acetylcysteine results in decreased susceptibility to [1-(3',4',5'-trimethoxyphenyl)-3-(3'',4''-dimethoxy-2'-hydroxyphenyl)propane results in increased activity of and results in increased cleavage of CASP8 protein] (PMID 20674558)
- Acetylcysteine affects the reaction [SOD2 protein affects the activity of CASP9 protein] (PMID 18594523)
- Acetylcysteine inhibits the reaction [10'(Z),13'(E),15'(E)-heptadecatrienylhydroquinone results in increased activity of CASP9 protein] (PMID 23088786)
- Acetylcysteine inhibits the reaction [2-hydroxy-3',5,5'-trimethoxychalcone results in increased cleavage of CASP9 protein] (PMID 30408460)
- Acetylcysteine inhibits the reaction [3-phenoxybenzoic acid results in increased expression of CASP9 mRNA] (PMID 29945211)
- Acetylcysteine inhibits the reaction [5-methylselenylmethyl-2'-deoxyuridine results in increased cleavage of CASP9 protein] (PMID 22002103)
- Acetylcysteine inhibits the reaction [5-phenylselenylmethyl-2'-deoxyuridine results in increased cleavage of CASP9 protein] (PMID 22002103)
- Acetylcysteine inhibits the reaction [9,10-phenanthrenequinone results in increased activity of CASP9 protein] (PMID 29108775)
- Acetylcysteine inhibits the reaction [Antimycin A results in increased cleavage of CASP9 protein] (PMID 32662599)
- Acetylcysteine inhibits the reaction [Arsenic Trioxide promotes the reaction [Poly I-C results in increased activity of CASP9 protein]] (PMID 21418039)
- Acetylcysteine inhibits the reaction [Arsenic Trioxide results in increased activity of CASP9 protein] (PMID 19771260)
- Acetylcysteine inhibits the reaction [cadmium acetate results in increased activity of CASP9 protein] (PMID 16169029)
- Acetylcysteine inhibits the reaction [cannabidivarin results in increased activity of CASP9 protein] (PMID 38748041)
- Acetylcysteine inhibits the reaction [[Cisplatin co-treated with FASLG protein] results in increased activity of CASP9 protein] (PMID 17574045)
- Acetylcysteine inhibits the reaction [Cisplatin results in decreased expression of CASP9 protein] (PMID 29962303)
- Acetylcysteine inhibits the reaction [Cisplatin results in increased activity of CASP9 protein] (PMID 21166495)
- Acetylcysteine inhibits the reaction [Cisplatin results in increased cleavage of CASP9 protein] (PMID 15496615)
- Acetylcysteine inhibits the reaction [cordycepin results in increased activity of CASP9 protein] (PMID 21310227)
- Acetylcysteine inhibits the reaction [cypermethrin results in increased expression of CASP9 mRNA] (PMID 29945211)
- Acetylcysteine inhibits the reaction [diallyl trisulfide results in increased cleavage of CASP9 protein] (PMID 22578287)
- Acetylcysteine inhibits the reaction [Diclofenac results in increased activity of CASP9 protein] (PMID 27313093)
- Acetylcysteine inhibits the reaction [formononetin results in increased expression of CASP9 mRNA] (PMID 23867903)
- Acetylcysteine inhibits the reaction [ganoderic acid analog results in increased activity of CASP9 protein] (PMID 26282491)
- Acetylcysteine inhibits the reaction [ganoderic acid T analog results in increased activity of CASP9 protein] (PMID 26282491)
- Acetylcysteine inhibits the reaction [ganoderic acid T results in increased activity of CASP9 protein] (PMID 26282491)
- Acetylcysteine inhibits the reaction [Hydrogen Peroxide results in increased cleavage of CASP9 protein] (PMID 31313457)
- Acetylcysteine inhibits the reaction [Lipopolysaccharides results in increased activity of CASP9 protein] (PMID 20848084)
- Acetylcysteine inhibits the reaction [Malathion results in increased cleavage of CASP9 protein] (PMID 30769050)
- Acetylcysteine inhibits the reaction [Methylmercury Compounds results in increased expression of CASP9 protein] (PMID 35396826)
- Acetylcysteine inhibits the reaction [ochratoxin A results in increased cleavage of CASP9 protein] (PMID 38812125)
- Acetylcysteine inhibits the reaction [oenothein B results in increased cleavage of CASP9 protein] (PMID 30452899)
- Acetylcysteine inhibits the reaction [Poly I-C promotes the reaction [Arsenic Trioxide results in increased activity of CASP9 protein]] (PMID 21418039)
- Acetylcysteine inhibits the reaction [Polystyrenes analog results in increased expression of CASP9 protein] (PMID 37084995)
- Acetylcysteine inhibits the reaction [Propofol results in increased cleavage of CASP9 protein] (PMID 28804952)
- Acetylcysteine inhibits the reaction [[S100A11 mutant form results in increased susceptibility to Cisplatin] which results in increased cleavage of CASP9 protein] (PMID 25940438)
- Acetylcysteine inhibits the reaction [salvin results in increased cleavage of CASP9 protein] (PMID 28918123)
- Acetylcysteine inhibits the reaction [sinularin results in increased cleavage of CASP9 protein] (PMID 28548367)
- Acetylcysteine inhibits the reaction [[sodium arsenite co-treated with Vitamin K 3] results in increased activity of CASP9 protein] (PMID 19082730)
- Acetylcysteine inhibits the reaction [Soot analog results in increased expression of CASP9 protein] (PMID 30240709)
- Acetylcysteine inhibits the reaction [thymoquinone results in increased cleavage of CASP9 protein] (PMID 34627931)
- Acetylcysteine inhibits the reaction [thymoquinone results in increased expression of CASP9 protein modified form] (PMID 31433961)
- Acetylcysteine inhibits the reaction [[TNF protein co-treated with Diclofenac] results in increased activity of CASP9 protein] (PMID 27313093)
- Acetylcysteine inhibits the reaction [TNFSF10 protein results in increased activity of CASP9 protein] (PMID 23711929)
- Acetylcysteine inhibits the reaction [tomentosin results in decreased expression of CASP9 protein] (PMID 30917517)
- Acetylcysteine promotes the reaction [dihydromyricetin results in increased cleavage of CASP9 protein] (PMID 27539140)
- [Glucose deficiency co-treated with Acetylcysteine] results in increased activity of CASP9 protein (PMID 17309078)
- [saikosaponin D co-treated with Acetylcysteine] results in decreased expression of CASP9 protein (PMID 37209937)
- Acetylcysteine inhibits the reaction [Antimycin A results in increased expression of CAT mRNA] (PMID 35430258)
- Acetylcysteine inhibits the reaction [Arsenic Trioxide results in decreased expression of CAT protein] (PMID 38781725)
- Acetylcysteine inhibits the reaction [bisphenol A results in increased expression of CAT mRNA] (PMID 32023790)
- Acetylcysteine inhibits the reaction [ceric oxide results in decreased activity of CAT protein] (PMID 23416263)
- Acetylcysteine inhibits the reaction [Chlorine results in increased expression of CAT protein] (PMID 35065218)
- Acetylcysteine inhibits the reaction [Chlorpyrifos affects the activity of CAT protein] (PMID 26257840)
- Acetylcysteine inhibits the reaction [Endosulfan results in increased activity of CAT protein] (PMID 34856488)
- Acetylcysteine inhibits the reaction [Hydrogen Peroxide results in decreased activity of CAT protein] (PMID 31157476)
- Acetylcysteine inhibits the reaction [Malathion results in decreased activity of CAT protein] (PMID 30769050)
- Acetylcysteine inhibits the reaction [mancozeb results in decreased activity of CAT protein] (PMID 27235710)
- Acetylcysteine inhibits the reaction [Propofol results in decreased activity of CAT protein] (PMID 28804952)
- Acetylcysteine inhibits the reaction [Smoke analog results in decreased activity of CAT protein] (PMID 28108387)
- Acetylcysteine inhibits the reaction [Sodium Fluoride results in decreased activity of CAT protein] (PMID 28012895)
- Acetylcysteine inhibits the reaction [tetrabromobisphenol A results in increased expression of CAT mRNA] (PMID 30951941)
- Acetylcysteine inhibits the reaction [TGFB1 protein results in decreased expression of CAT mRNA] (PMID 21131394)
- Acetylcysteine inhibits the reaction [[Vehicle Emissions results in increased abundance of Particulate Matter] which results in increased expression of CAT protein] (PMID 28013216)
- [Acetylcysteine results in decreased abundance of Reactive Oxygen Species] inhibits the reaction [Particulate Matter results in increased activity of CAT protein] (PMID 27246665)
- CAT protein inhibits the reaction [Acetylcysteine results in increased abundance of Hydrogen Peroxide] (PMID 7491977)
- Acetylcysteine inhibits the reaction [2,3,5-trichloro-6-phenyl-(1,4)benzoquinone results in increased phosphorylation of CAV1 protein] (PMID 35349355)
- Acetylcysteine inhibits the reaction [Rosiglitazone results in increased expression of CAV1] (PMID 18507034)
- Acetylcysteine results in increased ubiquitination of and results in increased degradation of CAV1 protein (PMID 21148404)
- Hydrogen Peroxide inhibits the reaction [Acetylcysteine results in increased ubiquitination of and results in increased degradation of CAV1 protein] (PMID 21148404)
- Acetylcysteine inhibits the reaction [Cadmium Chloride results in increased localization of CCDC85C protein] (PMID 38185225)
- Acetylcysteine inhibits the reaction [Cadmium Chloride results in decreased expression of CCL11 protein] (PMID 26138014)
- Acetylcysteine inhibits the reaction [Particulate Matter results in increased expression of CCL11 mRNA] (PMID 12576300)
- Acetylcysteine inhibits the reaction [Particulate Matter results in increased expression of CCL11 protein] (PMID 12576300)
- Acetylcysteine inhibits the reaction [Vehicle Emissions results in increased expression of CCL11 mRNA] (PMID 12576300)
- Acetylcysteine inhibits the reaction [Vehicle Emissions results in increased expression of CCL11 protein] (PMID 12576300)
- Acetylcysteine inhibits the reaction [Cadmium Chloride results in increased secretion of CCL17 protein] (PMID 26138014)
- Acetylcysteine inhibits the reaction [Cadmium Chloride results in decreased expression of CCL18 protein] (PMID 26138014)
- Acetylcysteine inhibits the reaction [Chlorine results in decreased secretion of CCL2 protein] (PMID 35065218)
- Acetylcysteine inhibits the reaction [Chloroquine results in increased expression of CCL2 mRNA] (PMID 15139008)
- Acetylcysteine inhibits the reaction [Dimethyl Fumarate inhibits the reaction [TNF protein results in increased expression of CCL2 mRNA]] (PMID 26683377)
- Acetylcysteine inhibits the reaction [Fructose results in increased secretion of CCL2 protein] (PMID 19158351)
- Acetylcysteine inhibits the reaction [Lipopolysaccharides results in increased expression of CCL2 protein] (PMID 17529908)
- Acetylcysteine inhibits the reaction [Tobacco Smoke Pollution results in increased expression of CCL2 mRNA] (PMID 33146789)
- Acetylcysteine inhibits the reaction [Arsenic Trioxide results in decreased expression of CCL22 mRNA] (PMID 19350554)
- Acetylcysteine inhibits the reaction [Cadmium Chloride results in increased expression of and results in increased secretion of CCL24 protein] (PMID 26138014)
- Acetylcysteine inhibits the reaction [Cadmium Chloride results in increased secretion of CCL5 protein] (PMID 26138014)
- Acetylcysteine inhibits the reaction [TNF protein results in increased expression of CCL5 protein] (PMID 11167962)
- Acetylcysteine inhibits the reaction [Tobacco Smoke Pollution results in increased expression of CCL5 mRNA] (PMID 33146789)
- Acetylcysteine inhibits the reaction [Cadmium Chloride results in increased secretion of CCL8 protein] (PMID 26138014)
- 2-(2-amino-3-methoxyphenyl)-4H-1-benzopyran-4-one inhibits the reaction [Acetylcysteine results in increased expression of CCN1 protein] (PMID 21055460)
- 2-(4-morpholinyl)-8-phenyl-4H-1-benzopyran-4-one inhibits the reaction [Acetylcysteine results in increased expression of CCN1 protein] (PMID 21055460)
- Cycloheximide inhibits the reaction [Acetylcysteine results in increased expression of CCN1 protein] (PMID 21055460)
- Acetylcysteine inhibits the reaction [sodium arsenite results in increased expression of CCNA1 protein] (PMID 20654705)
- Acetylcysteine inhibits the reaction [alpha-terthienylmethanol results in increased expression of CCNA2 protein] (PMID 28506552)
- Acetylcysteine inhibits the reaction [bisphenol A results in increased expression of CCNB1 protein] (PMID 29128613)
- Acetylcysteine inhibits the reaction [sinularin results in decreased phosphorylation of CCNB1 protein] (PMID 28548367)
- Acetylcysteine inhibits the reaction [4-(N-methyl-N-nitrosamino)-1-(3-pyridyl)-1-butanone results in increased expression of CCND1 mRNA] (PMID 28321046)
- Acetylcysteine inhibits the reaction [[Bortezomib co-treated with Butyrates] results in decreased expression of CCND1 protein] (PMID 15173093)
- Acetylcysteine inhibits the reaction [DDT results in increased phosphorylation of CCND1 protein] (PMID 24968063)
- Acetylcysteine inhibits the reaction [Estradiol results in increased expression of CCND1 mRNA] (PMID 15897899)
- Acetylcysteine inhibits the reaction [Hydrocarbons, Chlorinated analog results in increased expression of CCND1 protein] (PMID 24355586)
- Acetylcysteine inhibits the reaction [manumycin results in decreased expression of CCND1 protein] (PMID 19409983)
- Acetylcysteine inhibits the reaction [naringin results in decreased expression of CCND1 protein] (PMID 39056589)
- Acetylcysteine inhibits the reaction [thymoquinone results in decreased expression of CCND1 protein] (PMID 31433961, 34627931)
- Acetylcysteine inhibits the reaction [[Vorinostat co-treated with Butyrates] results in decreased expression of CCND1 protein] (PMID 15173093)
- Acetylcysteine inhibits the reaction [Zinc deficiency results in decreased expression of CCND1 protein] (PMID 21600978)
- Acetylcysteine inhibits the reaction [thymoquinone results in decreased expression of CCND2 protein] (PMID 34627931)
- Acetylcysteine inhibits the reaction [thymoquinone results in decreased expression of CCND3 protein] (PMID 34627931)
- Acetylcysteine inhibits the reaction [Iron deficiency results in increased expression of CD14 protein] (PMID 20368581)
- Acetylcysteine inhibits the reaction [bisphenol A results in increased expression of CD36 protein] (PMID 35622622)
- Acetylcysteine inhibits the reaction [Tetrachlorodibenzodioxin results in increased expression of CD36 protein] (PMID 36534932)
- Acetylcysteine inhibits the reaction [Valproic Acid results in increased expression of CD36 mRNA] (PMID 33007364)
- Acetylcysteine inhibits the reaction [Valproic Acid results in increased expression of CD36 protein] (PMID 33007364)
- Acetylcysteine inhibits the reaction [[CD40LG protein co-treated with IL4 protein] results in increased abundance of Reactive Oxygen Species] (PMID 27634759)
- Acetylcysteine inhibits the reaction [[CD40LG protein co-treated with IL4 protein] results in increased expression of TP53 protein] (PMID 27634759)
- Acetylcysteine affects the reaction [Dinitrochlorobenzene affects the expression of CD86 protein] (PMID 30842373)
- Acetylcysteine inhibits the reaction [1,10-phenanthroline results in increased expression of CD86 mRNA] (PMID 19641517)
- Acetylcysteine inhibits the reaction [Dinitrochlorobenzene results in increased expression of CD86 protein] (PMID 19033392, 20417223, 20457211)
- Acetylcysteine inhibits the reaction [Ethylmercuric Chloride results in increased expression of CD86 protein] (PMID 20417223, 20457211)
- Acetylcysteine inhibits the reaction [Hydrogen Peroxide results in increased expression of CD86 protein] (PMID 20417223)
- Acetylcysteine inhibits the reaction [nickel sulfate results in increased expression of CD86 protein] (PMID 20417223)
- Acetylcysteine inhibits the reaction [Thimerosal results in increased expression of CD86 protein] (PMID 20417223, 20457211)
- Acetylcysteine inhibits the reaction [3,4,5,3',4'-pentachlorobiphenyl results in decreased expression of CDH1 mRNA] (PMID 28284859)
- Acetylcysteine inhibits the reaction [[Cadmium Chloride results in increased abundance of Cadmium] which results in decreased expression of CDH1 protein] (PMID 34687772)
- Acetylcysteine inhibits the reaction [Cadmium Chloride results in increased cleavage of CDH1 protein] (PMID 18791180)
- Acetylcysteine inhibits the reaction [DDT results in decreased expression of CDH1 mRNA] (PMID 24820114)
- Acetylcysteine inhibits the reaction [di-n-propyldithiocarbamate results in increased expression of CDH1 protein] (PMID 32687844)
- Acetylcysteine inhibits the reaction [nickel chloride results in decreased expression of CDH1 protein] (PMID 22648416)
- Acetylcysteine inhibits the reaction [nickel chloride results in increased methylation of CDH1 promoter] (PMID 22648416)
- Acetylcysteine inhibits the reaction [Particulate Matter results in decreased expression of CDH1 protein] (PMID 32687961)
- Acetylcysteine inhibits the reaction [3,4,5,3',4'-pentachlorobiphenyl results in increased expression of CDH2 mRNA] (PMID 28284859)
- Acetylcysteine inhibits the reaction [DDT results in increased expression of CDH2 mRNA] (PMID 24820114)
- Acetylcysteine inhibits the reaction [27-hydroxycholesterol results in decreased expression of CDH5 protein] (PMID 33131013)
- Acetylcysteine inhibits the reaction [ovatodiolide results in decreased expression of CDK1 protein] (PMID 39276908)
- Acetylcysteine inhibits the reaction [sinularin results in decreased phosphorylation of CDK1 protein] (PMID 28548367)
- Acetylcysteine inhibits the reaction [naringin results in decreased expression of CDK2 protein] (PMID 39056589)
- Acetylcysteine inhibits the reaction [ovatodiolide results in decreased expression of CDK2 protein] (PMID 39276908)
- Acetylcysteine inhibits the reaction [tubocapsenolide A results in increased degradation of CDK4 protein] (PMID 18442981)
- Acetylcysteine inhibits the reaction [Acetaminophen results in increased expression of CDK7 mRNA] (PMID 33971260)
- Acetylcysteine inhibits the reaction [2,2'-azobis(2-amidinopropane) results in increased expression of CDKN1A protein] (PMID 30555576)
- Acetylcysteine inhibits the reaction [Aluminum Chloride results in increased expression of CDKN1A protein] (PMID 36154299)
- Acetylcysteine inhibits the reaction [Aristolochic Acids results in increased expression of CDKN1A protein] (PMID 24792323)
- Acetylcysteine inhibits the reaction [Arsenic Trioxide results in increased expression of CDKN1A protein] (PMID 36801614)
- Acetylcysteine inhibits the reaction [camphorquinone results in increased expression of CDKN1A protein] (PMID 26658076)
- Acetylcysteine inhibits the reaction [Cisplatin results in increased expression of CDKN1A] (PMID 15496615)
- Acetylcysteine inhibits the reaction [diaziquone results in increased expression of CDKN1A mRNA] (PMID 8943236, 9343371)
